Organism: Streptomyces lividans

Member: 5,10-methylenetetrahydrofolate reductase, gene metF, UniProt O54235, EC 1.5.1.54
  (6R)-5,10-methylene-5,6,7,8-tetrahydrofolate + NADH + H(+) => (6S)-5-methyl-5,6,7,8-tetrahydrofolate + NAD(+) [RHEA:19821]
  Cofactors: FAD
  Evidence for the pathway: experimental (PMID:9515933)

Pathway: L-methionine biosynthesis via de novo pathway (amino-acid biosynthesis) in Streptomyces lividans.
